Organism: Homo sapiens
Source: PhosphoSitePlus regulatory sites

Modified sites with a known effect (1):
- K81 ubiquitylation: EQKAKALkGQYNFDH | domain PRK | function: protein degradation | PMID 31938050

Protein: UCK1 (uridine-cytidine kinase 1)
Protein type: EC 2.7.1.48; Kinase, other; Nucleotide Metabolism - pyrimidine; Xenobiotic Metabolism - drug metabolism - other enzymes
UniProt: Q9HA47
